# PA0268 regulon

Organism: Pseudomonas aeruginosa PAO1
Source: RegPrecise 3
Regulator type: Transcription factor
Size: 2 genes in 1 operons
Method: comparative genomics reconstruction; positions are relative to the first gene's start codon

Regulated operons:
Operon PF02627-PF07883
  Site: ATTGGCTAC-(15)-ATTGGCTCT-(5)-GAAGCCAAA at -120 (score 14.4)
  PF02627 (PA0269): 4-carboxymuconolactone decarboxylase domain/alkylhydroperoxidase AhpD family core domain protein
  PF07883 (PA0270): Cupin 2, conserved barrel

Regulator family: GntR/MocR
Regulator locus tag: PA0268
Regulog: PA0268 - Pseudomonadaceae
